Drug group: Dichlorisone
KEGG drug group DG02936

Members
  D07814  Dichlorisone (INN)
  D07815  Dichlorisone acetate
